# CRHR1 (corticotropin releasing hormone receptor 1)

Organism: Homo sapiens
Source: PhosphoSitePlus regulatory sites

Modified sites with a known effect (1):
- T399 phosphorylation: ARAMSIPtSPTRVSF | function: receptor desensitization, altered | PMID 15498832

Protein type: GPCR, family 2; Membrane protein, integral; Membrane protein, multi-pass; Receptor, GPCR
UniProt: P34998
